Chlorthalidone Action Pathway
Source: PathBank, through Pathway Commons. Organism: Homo sapiens.
Pathway Commons derived these pairs by rule from the database's reactions. Any PMIDs belong to those reactions, and may not test the pair.

Network:
Each of ATP1A1, ATP1A2, ATP1A3, ATP1A4, ATP1B1, ATP1B2, ATP1B3 catalyses a step that precedes the step catalysed by SCN5A, SCNN1A, SCNN1B, SCNN1D, SCNN1G [PMID 1309946, 1325650, 2430951, 2477373, 2559024, 2838329 and 51 more]; SLC12A1 [PMID 2430951, 2477373, 2559024, 2838329, 7629105, 8640224 and 17 more]; SLC12A3 [PMID 2430951, 2477373, 2559024, 2838329, 8528245, 8670281 and 16 more]; SLC12A6 [PMID 2430951, 2477373, 2559024, 2838329, 8663127, 8798450 and 20 more]; SLC1A1 [PMID 2430951, 2477373, 2559024, 2838329, 7521911, 7791878 and 22 more]; SLC38A4 [PMID 1348489, 1376926, 7534987, 8833915, 8954799, 9159180 and 12 more]; SLC3A2 [PMID 1348489, 1376926, 2430951, 2477373, 2559024, 2838329 and 31 more]; SLC6A20 [PMID 2430951, 2477373, 2559024, 2838329, 8798450, 8833915 and 16 more]; SLC7A6 [PMID 2430951, 2477373, 2559024, 2838329, 8798450, 8833915 and 16 more]; SLC7A7 [PMID 2430951, 2477373, 2559024, 2838329, 8798450, 8833915 and 19 more]; SNTA1, SNTB1, SNTB2.
CLCNKA catalyses a step that precedes the step catalysed by SLC12A1 [PMID 1315307, 1321750, 1379744, 1664410, 1849271, 2155780 and 51 more]; SLC12A3 [PMID 1315307, 1321750, 1379744, 1664410, 1849271, 2155780 and 51 more]; SLC6A20.
CLIC2 catalyses a step that precedes the step catalysed by SLC12A1, SLC12A3, SLC6A20.
FXYD2 catalyses a step that precedes the step catalysed by SCN5A, SCNN1A, SCNN1B, SCNN1D, SCNN1G [PMID 1309946, 1325650, 2430951, 2477373, 2559024, 2838329 and 51 more]; SLC12A1 [PMID 2430951, 2477373, 2559024, 2838329, 7629105, 8640224 and 11 more]; SLC12A3 [PMID 2430951, 2477373, 2559024, 2838329, 8528245, 8798450 and 11 more]; SLC12A6 [PMID 2430951, 2477373, 2559024, 2838329, 8663127, 8798450 and 13 more]; SLC1A1 [PMID 2430951, 2477373, 2559024, 2838329, 7521911, 7791878 and 18 more]; SLC38A4, SNTA1, SNTB1, SNTB2; SLC3A2, SLC7A7 [PMID 2430951, 2477373, 2559024, 2838329, 8798450, 8918259 and 13 more]; SLC6A20 [PMID 2430951, 2477373, 2559024, 2838329, 8798450, 8918259 and 9 more]; SLC7A6 [PMID 2430951, 2477373, 2559024, 2838329, 8798450, 8918259 and 9 more].
HCN4 catalyses a step that precedes the step catalysed by SCN5A, SCNN1A, SCNN1B, SCNN1D, SCNN1G, SLC12A3, SLC12A6, SLC1A1, SLC38A4, SLC3A2, SLC6A20, SLC7A6, SLC7A7, SNTA1, SNTB1, SNTB2; SLC12A1 [PMID 7629105, 8640224, 9023774, 9230439, 9355073, 9452476 and 55 more].
Each of SCN5A, SCNN1A, SCNN1B, SCNN1D, SCNN1G catalyses a step that precedes the step catalysed by ATP1A1, ATP1A2, ATP1A3, ATP1A4, ATP1B1, ATP1B2, ATP1B3, FXYD2 [PMID 1309946, 1325650, 2430951, 2477373, 2559024, 2838329 and 51 more]; HCN4.
SLC12A1 catalyses a step that precedes the step catalysed by ATP1A1, ATP1A2, ATP1A3, ATP1A4, ATP1B1, ATP1B2, ATP1B3 [PMID 2430951, 2477373, 2559024, 2838329, 7629105, 8640224 and 15 more]; CLCNKA [PMID 1315307, 1321750, 1379744, 1664410, 1849271, 2155780 and 49 more]; CLIC2; FXYD2 [PMID 2430951, 2477373, 2559024, 2838329, 7629105, 8640224 and 9 more]; HCN4 [PMID 7629105, 8640224, 9023774, 9230439, 9452476, 9831708 and 53 more]; SLC12A6 [PMID 7629105, 8640224, 8663127, 10187864, 10347194, 10600773 and 7 more].
SLC12A3 catalyses a step that precedes the step catalysed by ATP1A1, ATP1A2, ATP1A3, ATP1A4, ATP1B1, ATP1B2, ATP1B3 [PMID 2430951, 2477373, 2559024, 2838329, 8528245, 8670281 and 14 more]; CLCNKA [PMID 1315307, 1321750, 1379744, 1664410, 1849271, 2155780 and 49 more]; CLIC2, HCN4; FXYD2 [PMID 2430951, 2477373, 2559024, 2838329, 8528245, 8798450 and 9 more]; SLC12A6 [PMID 8528245, 8663127, 8670281, 8812482, 10187864, 10347194 and 7 more].
SLC12A6 catalyses a step that precedes the step catalysed by ATP1A1, ATP1A2, ATP1A3, ATP1A4, ATP1B1, ATP1B2, ATP1B3 [PMID 2430951, 2477373, 2559024, 2838329, 8663127, 8798450 and 19 more]; FXYD2 [PMID 2430951, 2477373, 2559024, 2838329, 8663127, 8798450 and 12 more]; HCN4; SLC12A1 [PMID 7629105, 8640224, 8663127, 9355073, 9585600, 10187864 and 8 more]; SLC12A3 [PMID 8528245, 8663127, 8670281, 8812482, 10187864, 10347194 and 8 more]; SLC6A20 [PMID 8663127, 10187864, 10347194, 10600773, 12657561, 12739168 and 6 more].
SLC1A1 catalyses a step that precedes the step catalysed by ATP1A1, ATP1A2, ATP1A3, ATP1A4, ATP1B1, ATP1B2, ATP1B3 [PMID 2430951, 2477373, 2559024, 2838329, 7521911, 7791878 and 19 more]; FXYD2 [PMID 2430951, 2477373, 2559024, 2838329, 7521911, 7791878 and 15 more]; HCN4.
SLC38A4 catalyses a step that precedes the step catalysed by ATP1A1, ATP1A2, ATP1A3, ATP1A4, ATP1B1, ATP1B2, ATP1B3 [PMID 1348489, 1376926, 7534987, 8833915, 8954799, 9159180 and 12 more]; FXYD2, HCN4.
SLC3A2 catalyses a step that precedes the step catalysed by ATP1A1, ATP1A2, ATP1A3, ATP1A4, ATP1B1, ATP1B2, ATP1B3 [PMID 1348489, 1376926, 2430951, 2477373, 2559024, 2838329 and 27 more]; FXYD2 [PMID 2430951, 2477373, 2559024, 2838329, 8798450, 8918259 and 9 more]; HCN4.
SLC6A20 catalyses a step that precedes the step catalysed by ATP1A1, ATP1A2, ATP1A3, ATP1A4, ATP1B1, ATP1B2, ATP1B3 [PMID 2430951, 2477373, 2559024, 2838329, 8798450, 8833915 and 15 more]; CLCNKA, CLIC2, HCN4; FXYD2 [PMID 2430951, 2477373, 2559024, 2838329, 8798450, 8918259 and 8 more]; SLC12A6 [PMID 8663127, 10187864, 10347194, 10600773, 12657561, 12739168 and 6 more].
SLC7A6 catalyses a step that precedes the step catalysed by ATP1A1, ATP1A2, ATP1A3, ATP1A4, ATP1B1, ATP1B2, ATP1B3 [PMID 2430951, 2477373, 2559024, 2838329, 8798450, 8833915 and 16 more]; FXYD2 [PMID 2430951, 2477373, 2559024, 2838329, 8798450, 8918259 and 9 more]; HCN4.
SLC7A7 catalyses a step that precedes the step catalysed by ATP1A1, ATP1A2, ATP1A3, ATP1A4, ATP1B1, ATP1B2, ATP1B3 [PMID 2430951, 2477373, 2559024, 2838329, 8798450, 8833915 and 15 more]; FXYD2 [PMID 2430951, 2477373, 2559024, 2838329, 8798450, 8918259 and 9 more]; HCN4.
Each of SNTA1, SNTB1, SNTB2 catalyses a step that precedes the step catalysed by ATP1A1, ATP1A2, ATP1A3, ATP1A4, ATP1B1, ATP1B2, ATP1B3, FXYD2, HCN4.
Each of ATP1A1, ATP1A2, ATP1A3, ATP1A4, ATP1B1, ATP1B2, ATP1B3 controls transport of the chemical sodium(1+) [PMID 2430951, 2477373, 2559024, 2838329, 8798450, 8918259 and 7 more]; potassium(1+) [PMID 2430951, 2477373, 2559024, 2838329, 8798450, 8833915 and 10 more].
CLCNKA controls transport of the chemical chloride [PMID 1315307, 1321750, 1379744, 1664410, 1849271, 2155780 and 47 more].
CLIC2 controls transport of the chemical chloride.
FXYD2 controls transport of the chemical potassium(1+), sodium(1+) [PMID 2430951, 2477373, 2559024, 2838329, 8798450, 8918259 and 7 more].
HCN4 controls transport of the chemical sodium(1+); potassium(1+) [PMID 9023774, 9230439, 9452476, 9831708, 10025409, 10219239 and 51 more].
Each of SCN5A, SCNN1A, SCNN1B, SCNN1D, SCNN1G controls transport of the chemical sodium(1+) [PMID 1309946, 1325650, 7720699, 8626462, 8987816, 9037075 and 38 more].
SLC12A1 controls transport of the chemical chloride, potassium(1+) [PMID 7629105, 8640224, 10617769, 12657561, 12739168]; sodium(1+) [PMID 7629105, 8640224].
SLC12A3 controls transport of the chemical chloride [PMID 8528245, 8670281, 8812482, 12739168]; sodium(1+) [PMID 8528245, 8812482].
SLC12A6 controls transport of the chemical chloride, potassium(1+) [PMID 8663127, 10187864, 10347194, 10600773, 12106695, 12368912 and 3 more].
SLC14A2 controls transport of the chemical urea [PMID 2490366, 7989337, 8063771, 8559252, 8647271, 8806637 and 14 more].
SLC1A1 controls transport of the chemical L-alpha-amino acid; sodium(1+) [PMID 7521911, 7791878, 7859077, 7914198, 9108121, 11242046 and 2 more].
SLC22A2 controls transport of the chemical organic cation.
SLC22A6 controls transport of the chemical chlorthalidone, organic anion.
SLC38A4 controls transport of the chemical L-alpha-amino acid, sodium(1+).
Each of SLC3A1, SLC7A9 controls transport of the chemical L-cysteine.
SLC3A2 controls transport of the chemical L-alpha-amino acid, amino acid; sodium(1+) [PMID 9878049, 10903140].
SLC4A1 controls transport of the chemical hydrogencarbonate [PMID 2594752, 3015590, 7506871, 7530501, 7683425, 7923606 and 11 more].
SLC6A20 controls transport of the chemical chloride [PMID 15632147, 18195088, 18400692, 19184091, 19657969]; proline; sodium(1+) [PMID 15632147].
Each of SLC7A5, SLC7A8 controls transport of the chemical amino acid.
Each of SLC7A6, SLC7A7 controls transport of the chemical L-alpha-amino acid; sodium(1+) [PMID 9878049, 10903140].
Each of SNTA1, SNTB1, SNTB2 controls transport of the chemical sodium(1+).
Found in complexes with one another: ATP1A1, ATP1A2, ATP1A3, ATP1A4, ATP1B1, ATP1B2, ATP1B3, FXYD2 [PMID 14681455, 18075585, 19542013, 21228272, 25772291, 35803952 and 1 more].
Found in complexes with one another: SLC3A2, SLC7A5 [PMID 9751058, 14681455, 30867591, 33758168].
Found in complexes with one another: SLC3A2, SLC7A6 [PMID 10903140, 11311135, 14681455, 23940088, 36830670].
Found in complexes with one another: SLC3A2, SLC7A7 [PMID 9878049, 11311135, 14681455, 23940088, 36830670].
Found in complexes with one another: SLC3A2, SLC7A8 [PMID 11507094, 14681455, 33758168, 36310334].
Found in complexes with one another: SCNN1A, SCNN1B, SCNN1D, SCNN1G [PMID 7499195, 12136275, 14681455, 15821171, 16423824, 21775436 and 1 more].
Found in complexes with one another: SLC3A1, SLC7A9 [PMID 14681455, 32494597, 32817565].

Genes (36): ATP1A1, ATP1A2, ATP1A3, ATP1A4, ATP1B1, ATP1B2, ATP1B3, CLCNKA, CLIC2, FXYD2, HCN4, SCN5A, SCNN1A, SCNN1B, SCNN1D, SCNN1G, SLC12A1, SLC12A3, SLC12A6, SLC14A2, SLC1A1, SLC22A2, SLC22A6, SLC38A4, SLC3A1, SLC3A2, SLC4A1, SLC6A20, SLC7A5, SLC7A6, SLC7A7, SLC7A8, SLC7A9, SNTA1, SNTB1, SNTB2
Small molecules (12): L-alpha-amino acid; L-cysteine; amino acid; chloride; chlorthalidone; hydrogencarbonate; organic anion; organic cation; potassium(1+); proline; sodium(1+); urea